GPD2 (Homo sapiens): relations recorded in KEGG
The pairs below are inferred automatically from reactions and complexes. Any citations are for those, not for the pair itself.

GPD2 catalyses a step that follows the step catalysed by ACADL [PMID 1047780, 8549872, 8973539, 9469587, 9819701, 10407780 and 3 more]; ACADM [PMID 1047780, 8549872, 8973539, 9469587, 9819701, 10407780 and 2 more]; ACADS; ACADSB [PMID 1047780, 8549872, 8973539, 9469587, 9819701, 10407780 and 2 more]; ACADVL; ACOX1 [PMID 1047780, 8549872, 8973539, 10407780, 11135616, 11356167 and 1 more]; ACOX3; ALDOC; GK2 [PMID 8549872, 11385633]; HMOX1; HMOX2; L2HGDH; MECR; PIPOX; PRODH2; SDHA [PMID 6945861, 8549872, 11385633]; TKFC.
GPD2 catalyses a step that precedes the step catalysed by ACADL; ACADM; ACADS; ACADSB; ACADVL; ACOX1; ACOX3; ALDOC [PMID 2996495, 6284103, 6298387, 6765112, 8549872, 11385633 and 1 more]; ENPP1 [PMID 1924964, 2009071, 2884217, 3741411, 6884990, 7341659 and 5 more]; GCDH; GK2; IVD; MECR; PIPOX; PRODH2; SDHA; TKFC.